Isopentenyl diphosphate biosynthesis via DXP pathway in Dehalococcoides mccartyi (strain ATCC BAA-2266 / KCTC 15142 / 195) (Dehalococcoides ethenogenes (strain 195))

Class: Isoprenoid biosynthesis

Sub-pathway: isopentenyl diphosphate from 1-deoxy-D-xylulose 5-phosphate
Step 2 of 6: 2-C-methyl-D-erythritol 4-phosphate cytidylyltransferase, gene ispD (DET0059), UniProt Q3ZAD7, EC 2.7.7.60
  2-C-methyl-D-erythritol 4-phosphate + CTP + H(+) = 4-CDP-2-C-methyl-D-erythritol + diphosphate [RHEA:13429]
  Function: Catalyzes the formation of 4-diphosphocytidyl-2-C-methyl-D-erythritol from CTP and 2-C-methyl-D-erythritol 4-phosphate (MEP).
  Evidence for the pathway: by sequence model
Step 3 of 6: 4-diphosphocytidyl-2-C-methyl-D-erythritol kinase, gene ispE (DET0405), UniProt Q3Z9E9, EC 2.7.1.148
  4-CDP-2-C-methyl-D-erythritol + ATP = 4-CDP-2-C-methyl-D-erythritol 2-phosphate + ADP + H(+) [RHEA:18437]
  Evidence for the pathway: by sequence model
Step 4 of 6: 2-C-methyl-D-erythritol 2,4-cyclodiphosphate synthase, gene ispF (DET0060), UniProt Q3ZAD6, EC 4.6.1.12
  4-CDP-2-C-methyl-D-erythritol 2-phosphate = 2-C-methyl-D-erythritol 2,4-cyclic diphosphate + CMP [RHEA:23864]
  Cofactors: a divalent metal cation
  Evidence for the pathway: by sequence model
Step 6 of 6: 4-hydroxy-3-methylbut-2-enyl diphosphate reductase, gene ispH (DET1344), UniProt Q3Z6U4, EC 1.17.7.4
  isopentenyl diphosphate + 2 oxidized [2Fe-2S]-[ferredoxin] + H2O = (2E)-4-hydroxy-3-methylbut-2-enyl diphosphate + 2 reduced [2Fe-2S]-[ferredoxin] + 2 H(+) [RHEA:24488]
  dimethylallyl diphosphate + 2 oxidized [2Fe-2S]-[ferredoxin] + H2O = (2E)-4-hydroxy-3-methylbut-2-enyl diphosphate + 2 reduced [2Fe-2S]-[ferredoxin] + 2 H(+) [RHEA:24825]
  Cofactors: [4Fe-4S] cluster
  Function: Catalyzes the conversion of 1-hydroxy-2-methyl-2-(E)-butenyl 4-diphosphate (HMBPP) into a mixture of isopentenyl diphosphate (IPP) and dimethylallyl diphosphate (DMAPP). Acts in the terminal step of the DOXP/MEP pathway for isoprenoid precursor biosynthesis.
  Evidence for the pathway: by sequence model
